Kinetic measurements of one enzymatic reaction
Bacillus subtilis: maltose-6'-phosphate glucosidase (EC 3.2.1.122), glvA (P54716). Source: Mechanism of GlvA from Bacillus subtilis: a detailed kinetic analysis of a 6-phospho-alpha-glucosidase from glycoside hydrolase family 4 (PMID 17676871).
  forward direction; cofactor NAD+, Mn2+; rate law Michaelis-Menten; pH 7.5, 37 °C; concentration(NAD+) 0.0001 M, kcat 1.3 s^-1, concentration(Maltose 6'-phosphate) 7.5e-05 to 0.0015 M, concentration(Mn2+) 0.001 M, kcat/Km(Maltose 6'-phosphate) 3300 M^-1 s^-1, Km(Maltose 6'-phosphate) 0.0004 M, concentration(unknown compound) 0.002 mg/ml
  forward direction; cofactor Mn2+, NAD+; rate law Michaelis-Menten; pH 8.4, 37 °C; concentration(Maltose 6'-phosphate) 7.5e-05 to 0.0015 M, concentration(Mn2+) 0.001 M, concentration(unknown compound) 0.002 mg/ml, concentration(NAD+) 0.0001 M, Km(Maltose 6'-phosphate) 0.00036 M, kcat 1.3 s^-1, kcat/Km(Maltose 6'-phosphate) 3600 M^-1 s^-1
Clostridium acetobutylicum: maltose-6'-phosphate glucosidase (EC 3.2.1.122), malH (Q97LM4). Source: Genes malh and pagl of Clostridium acetobutylicum ATCC 824 encode NAD+- and Mn2+-dependent phospho-alpha-glucosidase(s) (PMID 14570887).
  forward direction; activated by 1,4-Dithiothreitol; cofactor Mn2+, NAD+; rate law Michaelis-Menten; recombinant; pH 7.5, 37 °C; concentration(NAD+) 0.001 M, concentration(Maltose 6'-phosphate) 0.0002 to 0.003 M, Km(Maltose 6'-phosphate) 0.00195 M, concentration(Mn2+) 0.001 M, concentration(1,4-Dithiothreitol) 0.02 M, concentration(unknown compound) 0.05 to 0.15 mg/ml, Vmax 8.167e-06 mol s^-1 g^-1
Fusobacterium mortiferum: maltose-6'-phosphate glucosidase (EC 3.2.1.122), malH (O06901). Source: Purification from Fusobacterium mortiferum ATCC 25557 of a 6-phosphoryl-O-alpha-D-glucopyranosyl:6-phosphoglucohydrolase that hydrolyzes maltose 6-phosphate and related phospho-alpha-D-glucosides (PMID 7730284).
  forward direction; activated by 1,4-Dithiothreitol; cofactor Mn2+; rate law Michaelis-Menten; pH 7, 37 °C; concentration(1,4-Dithiothreitol) 0.001 M, concentration(Mn2+) 0.001 M, Vmax 6.667e-06 mol s^-1 g^-1, Km(Maltose 6'-phosphate) 0.0009 M
Klebsiella pneumoniae: maltose-6'-phosphate glucosidase (EC 3.2.1.122).
  forward direction; recombinant; pH 7.5; Km(Maltose 6'-phosphate) 0.00308 ± 0.00049 M, concentration(Mn2+) 0.001 M, concentration(NAD+) 0.001 M, Vmax 2.183e-05 ± 2.167e-06 mol s^-1 g^-1, concentration(unknown compound) 0.045 mg/ml, concentration(Maltose 6'-phosphate) 0.0002 to 0.004 M

Reaction: H2O + Maltose 6'-phosphate <-> D-Glucose 6-phosphate + D-Glucose (SABIO-RK)